MNXR101856: Beta-N-acetylhexosaminidase A, lysosomal

Reaction: N-acetyl-D-galactosamine (MNXM1105933) + 2 sulfate (MNXM58) + Chondroitin sulfate E (GalNAc4,6diS-GlcA), degradation product 7 (MNXM8412) = Chondroitin sulfate E (GalNAc4,6diS-GlcA), degradation product 4 (MNXM8411) + 3 H2O (WATER)
Not balanced or not checked.
Compounds:
- N-acetyl-D-galactosamine (MNXM1105933; chebi:28037), C8H15NO6, charge 0, SMILES CC(=O)N[C@H]1C(O)O[C@H](CO)[C@H](O)[C@@H]1O
- sulfate (MNXM58; chebi:16189), O4S, charge -2, SMILES O=S(=O)([O-])[O-]
- Chondroitin sulfate E (GalNAc4,6diS-GlcA), degradation product 7 (MNXM8412; biggM:cs_e_deg7)
- Chondroitin sulfate E (GalNAc4,6diS-GlcA), degradation product 4 (MNXM8411; biggM:cs_e_deg4)
- H2O (WATER; mnx:WATER), H2O, charge 0, SMILES [H]O[H]

The same reaction in each source database:
- BiGG NACHEXA8ly (Beta-N-acetylhexosaminidase A, lysosomal): N-Acetyl-D-galactosamine + Chondroitin sulfate E (GalNAc4,6diS-GlcA), degradation product 7 + 2 H+ + 2 Sulfate = Chondroitin sulfate E (GalNAc4,6diS-GlcA), degradation product 4 + 3 H2O H2O
